Organism: Homo sapiens

Steps in order:

Reaction 1: odorant binds Odorant Receptor:GNAL:GDP:GNB1:GNGT1
odorant [extracellular region] + GNAL:GDP:GNB1:GNG13 [plasma membrane] + Olfactory Receptor (characterized) [plasma membrane] => odorant:Olfactory Receptor:GNAL:GDP:GNB1:GNG13 [plasma membrane]
Odorants, volatile chemicals, bind olfactory receptors present in the plasma membrane of cilia of olfactory sensory neurons of the main olfactory epithelium lining the nasal sinus (Wetzel et al. 1999, Keller et al. 2007, Menashe et al. 2007, Schmiedeberg et al. 2007, Cook et al. 2009, Mainland et al. 2014, Gonzalez-Kristeller et al. 2015, Mainland et al. 2015, Geithe et al. 2017, Noe et al. 2017, Sanmarti-Espinal et al. 2017, Trimmer et al. 2019). Each olfactory sensory neuron expresses one olfactory receptor gene and each olfactory receptor binds a particular set of odorants, usually members of a family of chemicals containing characteristic chemical groups such as aldehydes (Mainland et al. 2015).
Where:
  odorant = any of Ligand of OR10A6, Ligand of OR10G3, Ligand of OR10G4, Ligand of OR10G7, Ligand of OR10H2, Ligand of OR10J5, Ligand of OR10S1, eugenol, lyral, (-)-menthol, 2-ethylfenchol, isovaleric acid, acetyleugenol, 2-decenal, cis-3-hexenol, (+)-carvone, Ligand of OR1C1, geranyl acetate, linalool, Ligand of OR2A1 (OR2A42), Ligand of OR2A25, Ligand of OR2A7, isoeugenol, Ligand of OR2B11, Ligand of OR2C1, Ligand of OR2J2, Ligand of OR2J3, Ligand of OR2L13, Ligand of OR2T4, Ligand of OR2W3, geraniol, BUT, Ligand of OR3A1, androstenone, Ligand of OR4Q3, Ligand of OR51B5, Ligand of OR51E2, C2H5COO-, 2-propenyl phenylacetate, undecanal, TMT, coumarin, O-methyleugenol, Ligand of OR6P1, Ligand of OR7C1, Ligand of OR8B3, sotolone, Ligand of OR8K3, Ligand of OR9G1
  Ligand of OR10A6 = any of 3-phenylpropyl propionate, androstenone, BUT, isoeugenol
  3-phenylpropyl propionate = 3-Phenylpropyl propanoate
  androstenone = 5alpha-androst-16-en-3-one
  BUT = butyrate
  Ligand of OR10G3 = any of acetyleugenol, vanillin
  Ligand of OR10G4 = any of 2-methoxy-4-methylphenol, vanillin
  Ligand of OR10G7 = any of 2-methoxy-4-methylphenol, O-methyleugenol, eugenol, guaiacol
  Ligand of OR10H2 = any of cinnamaldehyde, geranyl acetate
  cinnamaldehyde = (E)-cinnamaldehyde
  Ligand of OR10J5 = any of cedrene, lyral
  lyral = lyral [PubChem Compound:91604]
  Ligand of OR10S1 = any of hemimellitol, 1-dodecanol, geraniol, heptanoic acid, hexanoic acid, lilial
  hemimellitol = 1,2,3-trimethylbenzene
  1-dodecanol = dodecan-1-ol
  lilial = lilial [PubChem Compound:228987]
  2-ethylfenchol = 2-ethylfenchol [PubChem Compound:106997]
  cis-3-hexenol = (Z)-hex-3-en-1-ol
  Ligand of OR1C1 = any of coumarin, linalool
  Ligand of OR2A1 (OR2A42) = any of alpha-pinene, farnesol
  Ligand of OR2A25 = any of geranyl acetate, quinoline
  Ligand of OR2A7 = any of cyclohexyl salicylate, alpha-pinene, lilial
  cyclohexyl salicylate = cyclohexyl 2-hydroxybenzoate [PubChem Compound:101330]
  Ligand of OR2B11 = any of cinnamaldehyde, coumarin, dicyclohexyl disulfide, difurfuryl disulfide, quinoline
  difurfuryl disulfide = Bis(2-furanylmethyl) disulfide
  Ligand of OR2C1 = any of 1-octanethiol, cinnamaldehyde, phenylacetaldehyde, thioglycolic acid
  1-octanethiol = octane-1-thiol
  Ligand of OR2J2 = any of androstenone, cis-3-hexenol, O-methyleugenol, isoeugenol, phenylacetaldehyde, butyl anthranilate, ethyl vanillin
  Ligand of OR2J3 = any of cinnamaldehyde, cis-3-hexenol, geranyl acetate, O-methyleugenol, pentyl acetate, ethylene brassylate
  Ligand of OR2L13 = any of 1-dodecanol, octanoic acid
  Ligand of OR2T4 = any of alpha-pinene, lilial
  Ligand of OR2W3 = any of heptanoic acid, nerol
  Ligand of OR3A1 = any of ethyl vanillin, dihydrojasmone, helional
  dihydrojasmone = Homodihydrojasmone
  helional = helional [PubChem Compound:64805]
  Ligand of OR4Q3 = any of butyl anthranilate, eugenol
  Ligand of OR51B5 = any of isononyl alcohol, DDCX, farnesol
  isononyl alcohol = 7-methyloctan-1-ol
  DDCX = dodecanoate
  Ligand of OR51E2 = any of C2H5COO-, CH3COO-, LACT
  C2H5COO- = propionic acid
  CH3COO- = acetic acid
  LACT = (S)-lactic acid
  TMT = TMT [PubChem Compound:181287]
  Ligand of OR6P1 = any of phenylacetaldehyde, anisaldehyde
  anisaldehyde = p-methoxybenzaldehyde
  Ligand of OR7C1 = any of androstenone, androstadienone
  androstadienone = Androsta-4,16-dien-3-one [PubChem Compound:92979]
  Ligand of OR8B3 = any of (+)-carvone, (-)-carvone
  Ligand of OR8K3 = any of (+)-menthol, (-)-menthol
  Ligand of OR9G1 = any of acetyleugenol, cinnamaldehyde
  GNAL:GDP:GNB1:GNG13 = complex of GNG13, GNB1, G alpha-olf:GDP complex
  G alpha-olf:GDP complex = complex of GDP, GNAL
  Olfactory Receptor (characterized) = any of OR10A6, OR10G3, OR10G4, OR10G7, OR10H2, OR10H5, OR10J5, OR10X1, OR11A1, OR11H4, OR11H6, OR13C3, OR14A2, OR14J1, OR1A1, OR1C1, OR1D2, OR1D5, OR1E1, OR1N2, OR2A25, OR2A7, OR2AT4, OR2B11, OR2C1, OR2F1, OR2J1, OR2J2, OR2J3, OR2M2, OR2M7, OR2S2, OR2T1, OR2W1, OR3A1, OR4C12, OR4D2, OR4F17, OR4L1, OR4Q3, OR51B5, OR51D1, OR51E1, OR51E2, OR51L1, OR52B6, OR56A4, OR5AL1, OR5D14, OR5K1, OR5P3, OR6F1, OR6P1, OR7C1, OR7D4, OR7G2, OR8B3, OR8D1, OR8K3, OR8U8, OR9G1, OR2W3, OR10S1, OR2A1, OR2L13, OR2T4
  odorant:Olfactory Receptor:GNAL:GDP:GNB1:GNG13 = complex of odorant:Olfactory receptor, GNAL:GDP:GNB1:GNG13
  odorant:Olfactory receptor = any of OR10A6:ligand, OR10G3:ligand, OR10G4:ligand, OR10G7:ligand, OR10H2:ligand, OR10H5:eugenol, OR10J5:ligand, OR10S1:ligand, OR10X1:menthol, OR11A1:2-ethylfenchol, OR11H4:isovaleric acid, OR11H6:isovaleric acid, OR13C3:acetyleugenol, OR14A2:dec-2-enal, OR14J1:cis-3-hexenol, OR1A1:(+)-carvone, OR1C1:ligand, OR1D2:geranyl acetate, OR1D5:eugenol, OR1E1:isovaleric acid, OR1N2:linalool, OR2A1:ligand, OR2A25:ligand, OR2A7:ligand, OR2AT4:isoeugenol, OR2B11:ligand, OR2C1:ligand, OR2F1:acetyleugenol, OR2J1:cis-3-hexenol, OR2J2:ligand, OR2J3:ligand, OR2L13:ligand, OR2M2:geranyl acetate, OR2M7:geraniol, OR2S2:isoeugenol, OR2T1:butyric acid, OR2T4:ligand, OR2W1:cis-3-hexenol, OR2W3:ligand, OR3A1:ligand, OR4C12:isovaleric acid, OR4D2:acetyleugenol, OR4F17:androstenone, OR4L1:geranyl acetate, OR4Q3:ligand, OR51B5:ligand, OR51D1:butyric acid, OR51E1:isovaleric acid, OR51E2:ligand, OR51L1:2-propenyl phenylacetate, OR52B6:eugenol, OR56A4:undecanal, OR5AL1:butyric acid, OR5D14:butyric acid, OR5K1:TMT, OR5P3:coumarin, OR6F1:O-methyleugenol, OR6P1:ligand, OR7C1:ligand, OR7D4:androstenone, OR7G2:butyric acid, OR8B3:ligand, OR8D1:sotolone, OR8K3:ligand, OR8U8:isovaleric acid, OR9G1:ligand
  OR10A6:ligand = complex of Ligand of OR10A6, OR10A6
  OR10G3:ligand = complex of OR10G3, Ligand of OR10G3
  OR10G4:ligand = complex of OR10G4, Ligand of OR10G4
  OR10G7:ligand = complex of Ligand of OR10G7, OR10G7
  OR10H2:ligand = complex of Ligand of OR10H2, OR10H2
  OR10H5:eugenol = complex of OR10H5, eugenol
  OR10J5:ligand = complex of Ligand of OR10J5, OR10J5
  OR10S1:ligand = complex of OR10S1, Ligand of OR10S1
  OR10X1:menthol = complex of (-)-menthol, OR10X1
  OR11A1:2-ethylfenchol = complex of OR11A1, 2-ethylfenchol
  OR11H4:isovaleric acid = complex of OR11H4, isovaleric acid
  OR11H6:isovaleric acid = complex of OR11H6, isovaleric acid
  OR13C3:acetyleugenol = complex of OR13C3, acetyleugenol
  OR14A2:dec-2-enal = complex of OR14A2, 2-decenal
  OR14J1:cis-3-hexenol = complex of OR14J1, cis-3-hexenol
  OR1A1:(+)-carvone = complex of OR1A1, (+)-carvone
  OR1C1:ligand = complex of OR1C1, Ligand of OR1C1
  OR1D2:geranyl acetate = complex of geranyl acetate, OR1D2
  OR1D5:eugenol = complex of OR1D5, eugenol
  OR1E1:isovaleric acid = complex of OR1E1, isovaleric acid
  OR1N2:linalool = complex of OR1N2, linalool
  OR2A1:ligand = complex of OR2A1, Ligand of OR2A1 (OR2A42)
  OR2A25:ligand = complex of OR2A25, Ligand of OR2A25
  OR2A7:ligand = complex of Ligand of OR2A7, OR2A7
  OR2AT4:isoeugenol = complex of isoeugenol, OR2AT4
  OR2B11:ligand = complex of OR2B11, Ligand of OR2B11
  OR2C1:ligand = complex of OR2C1, Ligand of OR2C1
  OR2F1:acetyleugenol = complex of acetyleugenol, OR2F1
  OR2J1:cis-3-hexenol = complex of cis-3-hexenol, OR2J1
  OR2J2:ligand = complex of OR2J2, Ligand of OR2J2
  OR2J3:ligand = complex of OR2J3, Ligand of OR2J3
  OR2L13:ligand = complex of OR2L13, Ligand of OR2L13
  OR2M2:geranyl acetate = complex of geranyl acetate, OR2M2
  OR2M7:geraniol = complex of OR2M7, geraniol
  OR2S2:isoeugenol = complex of isoeugenol, OR2S2
  OR2T1:butyric acid = complex of OR2T1, BUT
  OR2T4:ligand = complex of Ligand of OR2T4, OR2T4
  OR2W1:cis-3-hexenol = complex of OR2W1, cis-3-hexenol
  OR2W3:ligand = complex of Ligand of OR2W3, OR2W3
  OR3A1:ligand = complex of OR3A1, Ligand of OR3A1
  OR4C12:isovaleric acid = complex of isovaleric acid, OR4C12
  OR4D2:acetyleugenol = complex of OR4D2, acetyleugenol
  OR4F17:androstenone = complex of androstenone, OR4F17
  OR4L1:geranyl acetate = complex of geranyl acetate, OR4L1
  OR4Q3:ligand = complex of OR4Q3, Ligand of OR4Q3
  OR51B5:ligand = complex of OR51B5, Ligand of OR51B5
  OR51D1:butyric acid = complex of OR51D1, BUT
  OR51E1:isovaleric acid = complex of isovaleric acid, OR51E1
  OR51E2:ligand = complex of OR51E2, Ligand of OR51E2
  OR51L1:2-propenyl phenylacetate = complex of 2-propenyl phenylacetate, OR51L1
  OR52B6:eugenol = complex of OR52B6, eugenol
  OR56A4:undecanal = complex of OR56A4, undecanal
  OR5AL1:butyric acid = complex of BUT, OR5AL1
  OR5D14:butyric acid = complex of BUT, OR5D14
  OR5K1:TMT = complex of OR5K1, TMT
  OR5P3:coumarin = complex of OR5P3, coumarin
  OR6F1:O-methyleugenol = complex of OR6F1, O-methyleugenol
  OR6P1:ligand = complex of Ligand of OR6P1, OR6P1
  OR7C1:ligand = complex of Ligand of OR7C1, OR7C1
  OR7D4:androstenone = complex of androstenone, OR7D4
  OR7G2:butyric acid = complex of OR7G2, BUT
  OR8B3:ligand = complex of OR8B3, Ligand of OR8B3
  OR8D1:sotolone = complex of sotolone, OR8D1
  OR8K3:ligand = complex of Ligand of OR8K3, OR8K3
  OR8U8:isovaleric acid = complex of OR8U8, isovaleric acid
  OR9G1:ligand = complex of Ligand of OR9G1, OR9G1
PMID: 17873857, 19581598, 17601748, 25784876, 27916747, 31040214, 17973576, 27916748, 24316890, 29235485, 25977809, 10460249, 28656349
Next: step 2

Reaction 2: GNAL exchanges GDP for GTP in odorant:Olfactory Receptor:GNAL:GDP:GNB1:GNG13
GTP [cytosol] + odorant:Olfactory Receptor:GNAL:GDP:GNB1:GNG13 [plasma membrane] => GDP [cytosol] + odorant:Olfactory Receptor:GNAL:GTP:GNB1:GNG13 [plasma membrane]
Olfactory receptors are associated with trimeric G protein complexes containing the GNAL (Golf, G alpha olf) alpha subunit, the GNB1 beta subunit, and the GNG13 gamma subunit. The binding of an odorant to an olfactory receptor causes the GNAL subunit to exchange GDP for GTP (Borgmann-Winter et al. 2016, and inferred from rat homologs). GNAL is a member of the Gs family of G alpha proteins.
Where:
  odorant:Olfactory Receptor:GNAL:GTP:GNB1:GNG13 = complex of odorant:Olfactory receptor, GNAL:GTP:GNB1:GNG13
  GNAL:GTP:GNB1:GNG13 = complex of GNG13, G alpha-olf:GTP, GNB1
  G alpha-olf:GTP = complex of GTP, GNAL
PMID: 26373539
Next: step 3

Reaction 3: odorant:Olfactory Receptor:GNAL:GTP:GNB1:GNG13 dissociates yielding GNAL:GTP (G alpha-olf:GTP), odorant:OlfactoryReceptor, and GNB1:GNG13
odorant:Olfactory Receptor:GNAL:GTP:GNB1:GNG13 => odorant:Olfactory receptor + GNB1:GNG13 + G alpha-olf:GTP
Compartment: plasma membrane
After GNAL binds GTP, the GNAL:GTP complex dissociates from the G beta-gamma complex (GNB1:GNG13) and the olfactory receptor (inferred from other Gs family proteins).
Where:
  GNB1:GNG13 = complex of GNG13, GNB1
Next: step 4

Reaction 4: GNAL:GTP (G alpha-olf) binds ADCY3
ADCY3:Mg2+ + G alpha-olf:GTP => ADCY3:GNAL:GTP
Compartment: plasma membrane
The GNAL:GTP complex binds the adenylate cyclase ADCY3 bound to the cytosolic face of the plasma membrane (inferred from other G alpha (s) and ADCY family proteins).
Where:
  ADCY3:Mg2+ = complex of 2 Mg2+, ADCY3
  ADCY3:GNAL:GTP = complex of ADCY3:Mg2+, G alpha-olf:GTP
Next: step 5

Reaction 5: ADCY3:GNAL:GTP converts ATP to cAMP
ATP => cAMP
Compartment: cytosol
Catalysed by: ADCY3:GNAL:GTP [plasma membrane], adenylate cyclase activity (active unit: ADCY3) (EC 4.6.1.1)
The interaction of GNAL:GTP with ADCY3 activates ADCY3 to convert ATP to cyclic AMP (cAMP) (inferred from mouse homologs and rat homologs).
Where:
  cAMP = 3',5'-cyclic AMP(1-)
PMID: 15598656
Next: step 6

Reaction 6: cAMP binds the olfactory CNG channel
Olfactory CNG channel [plasma membrane] + cAMP [cytosol] => cAMP:Olfactory CNG channel [plasma membrane]
Cyclic AMP (cAMP) binds the cyclic nucleotide-gated channel (CNG channel) of the olfactory epithelium (inferred from rat homologs). The olfactory CNG channel contains two CNGA2 subunits, one CNGA4 subunit, and one CNGB1 subunit. Each of the subunits contains a cAMP-binding domain (inferred from rat homologs).
Where:
  Olfactory CNG channel = complex of CNGA4, 2 CNGA2, CNGB1b
  cAMP:Olfactory CNG channel = complex of Olfactory CNG channel, cAMP
Next: step 7

Reaction 7: cAMP:olfactory CNG channel translocates Na+ and Ca2+ from the extracellular region to the cytosol
Ca2+ [extracellular region] + Na+ [extracellular region] => Ca2+ [cytosol] + Na+ [cytosol]
Catalysed by: cAMP:Olfactory CNG channel [plasma membrane], monoatomic cation channel activity (active unit: Olfactory CNG channel)
The olfactory cyclic nucleotide-gated channel (CNG channel) translocates sodium and calcium cations (Na+, Ca2+) from the extracellular region to the cytosol (inferred from mouse homologs and rat homologs).
Next: step 8

Reaction 8: ANO2 dimer binds Ca2+
2 Ca2+ [cytosol] + ANO2 dimer [plasma membrane] => ANO2:Ca2+ [plasma membrane]
Each monomer of the ANO2 dimer (TMEM16B dimer) can bind up to 2 calcium ions at locations in transmembrane helix 6-8 (inferred from mouse Ano1, Tmem16a). The first intracellular loop also plays a role in the calcium sensitivity of ANO2 but the mechanism is unknown as this site does not appear to strongly bind calcium (inferred from mouse Ano1, Tmem16a).
Where:
  ANO2 dimer = complex of 2 ANO2
  ANO2:Ca2+ = complex of 2 Ca2+, ANO2 dimer
Next: step 9

Reaction 9: ANO2:Ca2+ translocates Cl- from the cytosol to the extracellular region
Cl- [cytosol] => Cl- [extracellular region]
Catalysed by: ANO2:Ca2+ [plasma membrane], chloride channel activity
Each monomer of the ANO2 dimer contains a pore that translocates chloride ions according to the concentration gradient from the cytosol to the extracellular region (Stöhr et al. 2009, and inferred from mouse homologs). Binding of calcium ions to sites in a transmembrane helix of each monomer increases the permeability of the pore to chloride ions.
PMID: 19474308

Members (sub-pathways included) (425): ADCY3, ANO2, CNGA2, CNGA4, CNGB1, EBF1, GCSAML-AS1, GNAL, GNB1, GNG13, LDB1, LHX2, OR10A2, OR10A3, OR10A4, OR10A5, OR10A6, OR10A7, OR10AC1, OR10AD1, OR10AG1, OR10C1, OR10D3, OR10G2, OR10G3, OR10G4, OR10G6, OR10G7, OR10G8, OR10G9, OR10H1, OR10H2, OR10H3, OR10H4, OR10H5, OR10J1, OR10J3, OR10J4, OR10J5, OR10K1, OR10K2, OR10P1, OR10Q1, OR10R2, OR10S1, OR10T2, OR10V1, OR10W1, OR10X1, OR10Z1, OR11A1, OR11G2, OR11H1, OR11H2, OR11H4, OR11H6, OR11H7, OR11L1, OR12D2, OR12D3, OR13A1, OR13C2, OR13C3, OR13C4, OR13C5, OR13C8, OR13C9, OR13D1, OR13F1, OR13G1, OR13H1, OR13J1, OR14A16, OR14A2, OR14C36, OR14I1, OR14J1, OR14K1, OR1A1, OR1A2, OR1B1, OR1C1, OR1D2, OR1D4, OR1D5, OR1E1, OR1E2, OR1E3, OR1F1, OR1F12P, OR1G1, OR1I1, OR1J1, OR1J2, OR1J4, OR1K1, OR1L1, OR1L3, OR1L4, OR1L6, OR1L8, OR1M1, OR1N1, OR1N2, OR1P1, OR1Q1, OR1S1, OR1S2, OR2A1, OR2A12, OR2A14, OR2A2, OR2A25, OR2A4, OR2A42, OR2A5, OR2A7, OR2AE1, OR2AG1, OR2AG2, OR2AJ1, OR2AK2, OR2AP1, OR2AT4, OR2B11, OR2B2, OR2B3, OR2B6, OR2C1, OR2C3, OR2D2, OR2D3, OR2F1, OR2F2, OR2G2, OR2G3, OR2G6, OR2H1, OR2H2, OR2I1, OR2J1, OR2J2, OR2J3, OR2K2, OR2L13, OR2L2, OR2L3, OR2L5, OR2L8, OR2M2, OR2M3, OR2M4, OR2M5, OR2M7, OR2S2, OR2T1, OR2T10, OR2T11, OR2T12, OR2T2, OR2T27, OR2T29, OR2T3, OR2T33, OR2T34, OR2T35, OR2T4, OR2T5, OR2T6, OR2T7, OR2T8, OR2V1, OR2V2, OR2W1, OR2W3, OR2W5, OR2Y1, OR2Z1, OR3A1, OR3A2, OR3A3, OR4A15, OR4A16, OR4A47, OR4A4P, OR4A5, OR4A8, OR4B1, OR4C11, OR4C12, OR4C13, OR4C15, OR4C16, OR4C3, OR4C45, OR4C46, OR4C5, OR4C6, OR4D1, OR4D10, OR4D11, OR4D2, OR4D5, OR4D6, OR4D9, OR4E1, OR4E2, OR4F15, OR4F16, OR4F17, OR4F21, OR4F29, OR4F3, OR4F4, OR4F5, OR4F6, OR4K1, OR4K13, OR4K14, OR4K15, OR4K17, OR4K2, OR4K3, OR4K5, OR4L1, OR4M1, OR4M2, OR4N2, OR4N4, OR4N5, OR4P4, OR4Q2, OR4Q3, OR4S1, OR4S2, OR4X1, OR4X2, OR51A2, OR51A4, OR51A7, OR51B2, OR51B4, OR51B5, OR51B6, OR51D1, OR51E1, OR51E2, OR51F1, OR51F2, OR51G1, OR51G2, OR51H1, OR51I1, OR51I2, OR51J1, OR51L1, OR51M1, OR51Q1, OR51S1, OR51T1, OR51V1, OR52A1, OR52A4P, OR52A5, OR52B2, OR52B6, OR52D1, OR52E1, OR52E2, OR52E4, OR52E5, OR52E6, OR52E8, OR52H1, OR52I1, OR52I2, OR52J3, OR52K1, OR52K2, OR52L1, OR52L2P, OR52M1, OR52N1, OR52N2, OR52N4, OR52N5, OR52R1, OR52W1, OR52Z1, OR56A1, OR56A3, OR56A4, OR56A5, OR56B1, OR56B4, OR5A1, OR5A2, OR5AC1, OR5AC2, OR5AK2, OR5AL1, OR5AN1, OR5AP2, OR5AR1, OR5AS1, OR5AU1, OR5B12, OR5B17, OR5B2, OR5B21, OR5B3, OR5C1, OR5D13, OR5D14, OR5D16, OR5D18, OR5F1, OR5G3, OR5H1, OR5H14, OR5H15, OR5H2, OR5H6, OR5I1, OR5J2, OR5K1, OR5K2, OR5K3, OR5K4, OR5L1, OR5L2, OR5M1, OR5M10, OR5M11, OR5M3, OR5M8, OR5M9, OR5P2, OR5P3, OR5T1, OR5T2, OR5T3, OR5V1, OR5W2, OR6A2, OR6B1, OR6B2, OR6B3, OR6C1, OR6C2, OR6C3, OR6C4, OR6C6, OR6C65, OR6C68, OR6C70, OR6C74, OR6C75, OR6C76, OR6F1, OR6J1, OR6K2, OR6K3, OR6K6, OR6M1, OR6N1, OR6N2, OR6P1, OR6Q1, OR6S1, OR6T1, OR6V1, OR6X1, OR6Y1, OR7A10, OR7A17, OR7A2P, OR7A5, OR7C1, OR7C2, OR7D2, OR7D4, OR7E24, OR7G1, OR7G2, OR7G3, OR8A1, OR8B12, OR8B2, OR8B3, OR8B4, OR8B8, OR8D1, OR8D2, OR8D4, OR8G1, OR8G2P, OR8G5, OR8H1, OR8H2, OR8H3, OR8I2, OR8J1, OR8J2, OR8J3, OR8K1, OR8K3, OR8K5, OR8S1, OR8U1, OR8U3, OR8U8, OR8U9, OR9A2, OR9A4, OR9G1, OR9G4, OR9G9, OR9I1, OR9K2, OR9Q1, OR9Q2, REEP1, RTP1, RTP2

Pathway: Olfactory Signaling Pathway
Reactome R-HSA-381753

Parent pathway: Sensory Perception
Sub-pathways:
- Expression and translocation of olfactory receptors

Mammalian Olfactory Receptor (OR, also called odorant receptor) genes were discovered in rats by Linda Buck and Richard Axel, who predicted that odorants would be detected by a large family of G protein-coupled receptors (GPCRs) that are selectively expressed in the olfactory epithelium. This prediction was based on previous biochemical evidence that cAMP levels increased in olfactory neurons upon odor stimulation. These predictions proved to be accurate, and Buck and Axel received a Nobel Prize for this and subsequent work (reviewed in Keller & Vosshall 2008).
Subsequent work in mice and other vertebrates has confirmed that OR genes are comprised of a very large family of G Protein-Coupled Receptors (GPCRs) that are selectively-expressed in olfactory epithelium. Although some OR are also expressed selectively in one or a few other tissues, their expression in olfactory-epithelium generally indicates a functional role in mediating olfaction, where they couple binding by odorant ligands with intracellular olfactory signaling. (Note: the other subclasses of GPCR signaling pathways are described under "GPCR Signaling".)
The ligands for ORs are diverse, ranging from chemical compounds to peptides. Intracellular signaling by OR proteins in mice and other mammalian systems is known to be mediated via direct interactions of OR proteins with an olfactory-specific heterotrimeric G Protein, that contains an olfactory-specific G alpha protein: G alpha S OLPH (also named "GNAL").
In model genetic systems such as mice, many candidate OR genes have been shown experimentally to function in olfactory signaling (reviewed in (Keller & Vosshall 2008). For the human OR genes, experimental analysis has been more limited, although some specific OR genes, such as OR7D4 and OR11H7P have been confirmed to mediate olfactory response and signaling in humans for specific chemical odorants (Keller et al. 2007, Abbafy 2007). Mice and other rodents are believed to have about 1000 functional OR genes, as well as many additional pseudogenes. Based on sequence similarities, there are 960 human OR genes, but approximately half of these are pseudogenes (Keller 2008). In mice, essentially all olfactory signaling requires G-alpha-S (OLF); mouse G-OLF knockouts have been shown to lack olfactory responses (Belluscio 1998). Bona fide human OR genes identified by sequence similarity (not pseudogenes with function-blocking mutations) that are expressed in olfactory epithelium are expected to interact with G alpha S OLF containing G Protein trimers.
Of the 960 human OR genes and pseudogenes, there is experimental evidence that indicates over 430 are expressed in human olfactory epithelium, including 80 expressed OR pseudogenes (Zhang 2007).
When expressed in model cell systems mammalian olfactory receptors (ORs) are typically retained in the ER and degraded by the proteasome (McClintock et al. 1997). A study using Caenorhabditis elegans showed that the transport of ORs to the cilia of olfactory neurons required the expression and association of ORs with a transmembrane protein, ODR4 (Dwyer et al. 1998). Co-transfection of rat ORs with ODR4 enhanced the transport and expression of ORs at the cell-surface (Gimelbrant et al. 2001). These studies suggested that olfactory neurons might have a selective molecular machinery that promotes expression of ORs at the cells surface. Two human protein families have been identified as potential accessory proteins involved in the trafficking of ORs to the plasma membrane (Saito et al. 2004). Receptor transporting proteins 1 and 2 (RTP1, RTP2) both strongly induced expression of several ORs at the cell-surface. To a lesser extent, the receptor expression enhancing protein 1 (REEP1) also promoted cell-surface expression. These proteins are specifically expressed in olfactory neurons with no expression in testis, where a subset of ORs are expressed (Parmentier et al. 1992, Spehr et al. 2003). Other members of the RTP and REEP families have a widespread distribution. RTP3 and RTP4 have been shown to promote cell-surface expression of the bitter taste receptors, TAS2Rs (Behrens et al. 2006). REEP1 and REEP5 (also known as DP1) are involved in shaping the ER by linking microtubule fibers to the ER (Park et al. 2010, Voeltz et al. 2006). A recent study looking at the role of REEP in the trafficking of Alpha2A- and Alpha2C-adrenergic receptors showed that REEP1-2 and 6 enhance the cell-surface expression of Alpha2C, but not Alpha2A, by increasing the capacity of ER cargo, thereby allowing more receptors to reach the cell-surface (Bjork et al. 2013). Unlike RTP1, REEP1-2 and 6 are only present in the ER, do not traffic to the plasma membrane and specifically interact with the minimal/non-glycosylated forms of Alpha2C via an interaction with its C-terminus (Saito et al. 2004, Bjork et al. 2013). REEPs may function as general modulators of the ER, rather than specifically interacting with GPCRs. Loss of association of REEP2 with membranes leads to hereditary spastic paraplegia (Esteves et al. 2014).
Olfactory receptors (ORs, also called odorant receptors) are present on the plasma membrane of cilia of olfactory sensory neurons located in the olfactory epithelium of the nasal sinus. Each mature neuron expresses only one OR gene (reviewed in Nagai et al. 2016) and each OR binds one particular volatile chemical or set of volatile chemicals, known as odorants. The binding of an odorant to an OR (Mainland et al. 2015) causes a conformational change in the receptor that activates the G alpha subunit (Golf, GNAL) of an associated heterotrimeric G protein complex to exchange GDP for GTP (inferred from mouse homologs in Jones et al. 1990). GNAL:GTP and the Gbeta:Ggamma subcomplex (GNB1:GNG13) dissociate from the olfactory receptor and GNAL:GTP then binds and activates adenylate cyclase 3 (ADCY3) (inferred from rat homologs in Bakalyar and Reed 1990, reviewed in Boccaccio et al. 2021). Cyclic AMP produced by ADCY3 binds and opens the olfactory cyclic nucleotide-gated channel (CNG channel) composed of CNGA2, CNGA4, and CNGB isoform 1b (inferred from rat homologs in Liman and Buck 1994). The CNG channel translocates sodium and calcium cations from the extracellular region into the cytosol. The resulting cytosolic calcium ions bind ANO2 and increase the transport of chloride ions by ANO2 from the cytosol to the extracellular region (inferred from mouse homologs in Pifferi et al. 2009, Stephan et al. 2009). The translocations of ions across the plasma membrane causes depolarization of the neuron yielding a receptor potential and action potential that is transmitted to the olfactory bulb of the brain.
PMID: 19561302, 9459443, 1840504, 18938244, 9590179, 18043707, 7522482, 14983052, 2105931, 16720576, 17509148, 33447881, 16469703, 16402120, 1370859, 19475416, 11060288, 17873857, 27587538, 2255909, 24388663, 17973576, 9332724, 15550249, 20200447, 24098485, 25977809